Pathway figure: Next-generation sequencing analysis reveals that MTH-3, a novel curcuminoid derivative, suppresses the invasion of MDA-MB-231 triple-negative breast adenocarcinoma cells
Paper: Next-generation sequencing analysis reveals that MTH-3, a novel curcuminoid derivative, suppresses the invasion of MDA-MB-231 triple-negative breast adenocarcinoma cells. Yu-Jen Chiu, et al. Oncol Rep. 2021 Jul;46(1):133. PMC8144931, F5
Candidate Homo sapiens genes, from OCR of the figure and alias matching: BCR, CD19, SYK, RAC1, PTEN, PDK1, TSC2, RAF1, BAD, MDM2, GAL, RBL2, FAR1, MEI1

Caption: Significant suppression of the KEGG MAPK/ERK/AKT signaling pathway and cell cycle cascade. KEGG, Kyoto Encyclopedia of Genes and Genomes.
